MNXR186807: vesicle-fusing ATPase

Reaction: Membrane-Compartments (MNXM1101013) + ADP (MNXM40333) + phosphate (MNXM9) = ATP (MNXM3) + H2O (WATER)
Not balanced or not checked.
Compounds:
- Membrane-Compartments (MNXM1101013; seedM:cpd36360)
- ADP (MNXM40333; chebi:456216), C10H12N5O10P2, charge -3, SMILES NC1=NC=NC2=C1N=CN2[C@@H]1O[C@H](COP(=O)([O-])OP(=O)([O-])[O-])[C@@H](O)[C@H]1O
- phosphate (MNXM9; chebi:43474), HO4P, charge -2, SMILES [H]OP(=O)([O-])[O-]
- ATP (MNXM3; chebi:30616), C10H12N5O13P3, charge -4, SMILES NC1=NC=NC2=C1N=CN2[C@@H]1O[C@H](COP(=O)([O-])OP(=O)([O-])OP(=O)([O-])[O-])[C@@H](O)[C@H]1O
- H2O (WATER; mnx:WATER), H2O, charge 0, SMILES [H]O[H]
EC numbers: 3.6.4.6 (vesicle-fusing ATPase)

The same reaction in each source database:
- ModelSEED rxn46322: H2O + ATP = ADP + Phosphate + H+ + Membrane-Compartments
